Possible Homo sapiens genes, matched automatically to the figure's text: F3, BLM, RAD51

Caption: A recombination event is initiated by a DNA break and leads to crossover or non-crossover products. First, the DNA ends are resected to produce single-stranded DNA, which in a reaction catalyzed by RAD51 recombinase can then invade the homologous duplex DNA to form a recombination intermediate, or D-loop structure. After homologous recombination is initiated by RAD51 at one end of the broken DNA, the second DNA end may be captured by the unpaired strand of the homologous DNA. The resulting recombination intermediate can proceed to form double Holliday junctions (HJs), and any remaining gaps may be filled by DNA synthesis. HJs can be cleaved by HJ resolvase (center right) or dissociated by the BLM-dependent pathway (center left). In mitotic cells, it is argued that the majority of homologous recombination is completed without the formation of HJs. Instead, most homologous recombination events are completed by synthesis-dependent strand annealing (SDSA) to generate non-crossover products that result from dissociation of the D-loop after DNA synthesis (left). The newly synthesized DNA is available to re-anneal with the second end of the same DNA molecule at the break site. DNA synthesis continues to fill the gap and restore the integrity of the DNA without crossover. Alternatively, D-loop structure can be cleaved to generate sister chromatid exchange (SCE) products (right). Possible points of RECQ5 action discussed in the text are indicated by (1), (2), and (3).
Paper: When transcription meets recombination: a lesson from the human RECQ protein complexes. Yilun Liu, et al. F1000 Biol Rep. 2009;1:76. PMC2948292, Figure 1
Pathway figure: Potential roles of BLM and RECQ5 in sister chromatid exchange regulation
